Reaction: 3(1)-hydroxy-L-isoleucine (MNXM1114800) + CO2 (MNXM13) + succinate (MNXM25) = 2-oxoglutarate (MNXM1368744) + L-isoleucine (MNXM728337) + O2 (MNXM735438)
Mass and charge balanced.
Compounds:
- 3(1)-hydroxy-L-isoleucine (MNXM1114800; chebi:149627), C6H13NO3, charge 0, SMILES CC[C@H](CO)[C@H]([NH3+])C(=O)[O-]
- CO2 (MNXM13; chebi:16526), CO2, charge 0, SMILES O=C=O
- succinate (MNXM25; chebi:30031), C4H4O4, charge -2, SMILES O=C([O-])CCC(=O)[O-]
- 2-oxoglutarate (MNXM1368744; chebi:16810), C5H4O5, charge -2, SMILES O=C([O-])CCC(=O)C(=O)[O-]
- L-isoleucine (MNXM728337; chebi:58045), C6H13NO2, charge 0, SMILES CC[C@H](C)[C@H]([NH3+])C(=O)[O-]
- O2 (MNXM735438; chebi:15379), O2, charge 0, SMILES O=O

The same reaction in each source database:
- KEGG: L-Isoleucine + 2-Oxoglutarate + Oxygen <=> 3(1)-Hydroxy-L-isoleucine + Succinate + CO2
- MetaCyc: L-isoleucine + 2-oxoglutarate + dioxygen => 31-hydroxy-L-isoleucine + succinate + CO2
- Rhea: L-isoleucine + 2-oxoglutarate + O2 = 3(1)-hydroxy-L-isoleucine + succinate + CO2

Names: L-isoleucine,2-oxoglutarate:oxygen oxidoreductase (31-hydroxylating); L-isoleucine 3(1)-dioxygenase
EC numbers: 1.14.11.74 (L-isoleucine 3(1)-dioxygenase)
Source identifiers: KEGG R12650, MetaCyc RXN-21280, Rhea 63872
MetaNetX MNXR194153
